One subsystem of iG2583_1286, a genome-scale metabolic model of Escherichia coli O55:H7 str. CB9615: 7 reactions.

Boundary reactions, cytosol, leaves the system: P-Cresol; 5'-deoxyribose; Aminoacetaldehyde; S-Adenosyl-4-methylthio-2-oxobutanoate; (2R,4S)-2-methyl-2,3,3,4-tetrahydroxytetrahydrofuran; Oxamate.
Boundary reactions, periplasm, leaves the system: 2 3 2'3' Tetrakis beta hydroxymyristoyl D glucosaminyl 1 6 beta D glucosamine 1 4' bisphosphate.

Subsystem: Intracellular demand